Organism: Rattus norvegicus
Assembly: Homodimer

Components:
- Bcl2 (Apoptosis regulator Bcl-2, UniProt P49950), 2 copies

Evidence: biological system reconstruction evidence based on orthology evidence used in manual assertion (ECO:0005544)
References: PMID 14634621

Complex: BCL-2 dimer
Complex Portal accession: CPX-2018
Also called: Bcl-2:Bcl-2; Bcl2:Bcl2; Bcl-2 homodimer; Bcl2 homodimer

Suppresses apoptosis in a variety of cell systems including factor-dependent lymphohematopoietic and neural cells. Regulates cell death by controlling the mitochondrial membrane permeability. Inhibits caspase activity either by preventing the release of cytochrome c from the mitochondria and/or by binding to the apoptosis-activating factor (APAF-1).

Gene Ontology: negative regulation of apoptotic process (GO:0043066); BCL-2 complex (GO:0097148)